ModelSEED biochemistry: compounds

Cyanidin 3-rutinoside (cpd37279): formula C27H30O15, charge 0, mass 595.0; SMILES C[C@@H]1OC(OC[C@@H]2OC(Oc3cc4c([O-])cc(O)cc4[o+]c3-c3ccc(O)c(O)c3)[C@@H](O)[C@H](O)[C@H]2O)[C@H](O)[C@H](O)[C@H]1O; InChIKey USNPULRDBDVJAO-YUDQGHALSA-N; synonyms Keracyanin; antirrhinin; cyanidin 3-rhamnoglucoside; keracyanin; sambucin; MetaCyc CPD-7143
4-O-alpha-D-glucopyranosyl-D-glucitol (cpd37280): formula C12H24O11, charge 0, mass 344.32; SMILES OC[C@@H](O)[C@@H](O[C@H]1O[C@H](CO)[C@@H](O)[C@H](O)[C@H]1O)[C@H](O)[C@@H](O)CO; InChIKey VQHSOMBJVWLPSR-WUJBLJFYSA-N; synonyms 4-O-beta-D-galactopyranosyl-D-glucitol; Maltitol; alpha-D-glucopyranosyl-(1->4)-D-glucitol; lactitol; lactitolum; maltitol; MetaCyc CPD-3609; reaction: Acceptor + 4-O-alpha-D-glucopyranosyl-D-glucitol <=> Donor-H2 + 3'-keto-maltitol (rxn59958)
FARNESYLFARNESYLGERANIOL (cpd37281): formula C40H66O, charge 0, mass 562.96; SMILES CC(C)=CCC/C(C)=C/CC/C(C)=C/CC/C(C)=C/CC/C(C)=C/CC/C(C)=C/CC/C(C)=C/CC/C(C)=C/CO; InChIKey BZORESSIXXHLNB-DJMILUHSSA-N; synonyms (2E,6E,10E,14E,18E,22E,26E)-3,7,11,15,19,23,27,31-octamethyldotriaconta-2,6,10,14,18,22,26,30-octaen-1-ol; (all-E)-octaprenol; all-trans-octaprenol; MetaCyc FARNESYLFARNESYLGERANIOL; ChEBI 147320; reaction: ATP + FARNESYLFARNESYLGERANIOL <=> ADP + H+ + all-trans-octaprenyl phosphate (rxn55470)
Heavenly Blue Antocyanin (cpd37283): formula C74H82O39, charge -1, mass 1596.4; SMILES COc1cc(C2=C(OC3O[C@@H](COC(=O)/C=C/c4ccc(OC5O[C@@H](COC(=O)/C=C/c6ccc(O)c(OC7O[C@H](CO)[C@@H](O)[C@@H](O)[C@H]7O)c6)[C@H](O)[C@H](O)[C@@H]5O)c(C)c4)[C@H](O)[C@H](O)[C@@H]3OC3O[C@@H](COC(=O)/C=C/c4ccc(O)c(OC5O[C@H](CO)[C@@H](O)[C@@H](O)[C@H]5O)c4)[C@H](O)[C@H](O)[C@@H]3O)C=C3[C](O)[CH-]C(=O)C=C3O2)ccc1O; InChIKey PYXHRMWHXGWFHV-XPMUMAHNSA-N; MetaCyc CPD-7840
(2E,4E)-2-methyl-6-oxohepta-2,4-dienal (cpd37284): formula C8H10O2, charge 0, mass 138.17; SMILES CC(=O)/C=C/C=C(\C)C=O; InChIKey FDZCRHSDRBSPBW-HJIKTHEYSA-N; synonyms 2-Methyl-6-oxohepta-2,4-dienal; 2-methyl-6-oxohepta-2,4-dienal; KEGG C11480; MetaCyc CPD-18726
EPn (cpd37285): formula C2H6O3P, charge -1, mass 109.04; SMILES CCP(=O)([O-])O; InChIKey GATNOFPXSDHULC-UHFFFAOYSA-M; synonyms ethylphosphonate; ethylphosphonic acid; MetaCyc CPD0-1075
4-hydroxyphenylbutan-2-one (cpd37286): formula C10H12O2, charge 0, mass 164.2; SMILES CC(=O)CCc1ccc(O)cc1; InChIKey NJGBTKGETPDVIK-UHFFFAOYSA-N; synonyms p-hydroxyphenylbutan-2-one; rasberry ketone; MetaCyc CPD-8647; reaction: NADPH + H+ + p-Hydroxybenzalacetone => NADP + 4-hydroxyphenylbutan-2-one (rxn24942)
Molybdopterin guanine dinucleotide (cpd37287): formula C20H20N10O13P2S2, charge -4, mass 738.54; SMILES N=c1[nH]c(=O)c2nc(/C(S)=C(\[S-])C(O)COP(=O)([O-])OP(=O)([O-])OC[C@H]3O[C@@H](n4cnc5c(=O)[nH]c(=N)[nH]c54)[C@H](O)[C@@H]3O)[c-]nc2[nH]1; InChIKey ZTLLMYIDNGJSRF-FFMFCIAVSA-K; synonyms bis-molybdopterin guanine dinucleotide; KEGG C19928
1,3-dimethoxy-5-methylbenzene (cpd37288): formula C9H12O2, charge 0, mass 152.19; SMILES COc1cc(C)cc(OC)c1; InChIKey RIZBLVRXRWHLFA-UHFFFAOYSA-N; synonyms 3,5-dimethoxy toluene; 3,5-dimethoxytoluene; 5-methylresorcinol dimethyl ether; orcinol dimethyl ether; MetaCyc CPD-9502; reaction: S-Adenosyl-L-methionine + 3-methoxy 5 hydroxytoluene <=> S-Adenosyl-homocysteine + H+ + 1,3-dimethoxy-5-methylbenzene (rxn25309)
FORMYL-L-METHIONYL-PEPTIDE (cpd37291): formula C6H10NO2RS, charge 0, mass 0.0; SMILES *C(=O)[C@H](CCSC)NC=O; synonyms (2S)-2-(formylamino)-4-(methylthio)butanoyl; (2S)-2-formamido-4-(methylsulfanyl)butanoyl; N-FORMYLMETHIONINE; N-formyl-L-methionine residue; N-formyl-L-methionyl; N-terminal-formyl-L-methionyl peptide; a [protein] N-terminal-formyl-L-methionine; fMet-; MetaCyc FORMYL-L-METHIONYL-PEPTIDE; ChEBI 49298; reaction: H2O + FORMYL-L-METHIONYL-PEPTIDE <=> Formate + L-methionyl--Membrane-Protein (rxn48573)
C04811 (cpd37300): formula C12H18N5O9P, charge -2, mass 454.0; SMILES NC(=O)CCC(=O)Nc1ncn([C@@H]2O[C@H](COP(=O)([O-])[O-])[C@@H](O)[C@H]2O)c1N; InChIKey VDSCQGGPSPZSLA-JJNLEZRASA-L; KEGG C04811
HEME_C (cpd37301): formula C34H34FeN4O4S2, charge 0, mass 682.63; SMILES CC1=C(CCC(=O)[O-])C2=Cc3c(CCC(=O)[O-])c(C)c4[n]3[Fe]35[n]6c(c(C)c(C(C)S)c6=CC6=[N+]3C(=C4)C(C(C)S)=C6C)=CC1=[N+]25; InChIKey QAZVPQMSKDXZCZ-IDTMDVKXSA-L; synonyms Heme C; heme c; MetaCyc HEME_C; BiGG hemeC; reaction: Cytochromes-c <=> Apocytochromes-c + HEME_C (rxn44235)
Disulfane (cpd37303): formula H2S2, charge -2, mass 66.15; synonyms Dihydrogen disulfide; Hydrogen Disulfide; Hydrogen sulfide (H2S2)
Iron sulfide (cpd37304): formula FeS2, charge 0, mass 120.0; synonyms Hydropyrite; Marcasite; Pyrite
alpha-copaene (cpd37305): formula C15H24, charge 0; SMILES CC1=CC[C@H]2[C@H]3C1[C@@]2(C)CC[C@H]3C(C)C; InChIKey VLXDPFLIRFYIME-XIQJJJERSA-N; synonyms (1S,6S,7S,8S)-1,3-dimethyl-8-(propan-2-yl)-tricyclo[4.4.0.0(2,7)]dec-3-ene; (1S,6S,7S,8S)-8-isopropyl-1,3-dimethyltricyclo[4.4.0.0(2,7)]dec-3-ene; 8-Isopropyl-1,3-dimethyltricyclo(4.4.0.02,7)dec-3-ene; ChEBI 10221; reaction: Farnesyldiphosphate <=> PPi + alpha-copaene (rxn50257)
alpha-cryptoxanthin (cpd37306): formula C40H56O, charge 0; SMILES CC1=C[C@H](O)CC(C)(C)[C@H]1/C=C/C(C)=C/C=C/C(C)=C/C=C/C=C(C)/C=C/C=C(C)/C=C/C1=C(C)CCCC1(C)C; InChIKey ORAKUVXRZWMARG-XBBNTEQGSA-N; synonyms (3'R,6'R)-beta,epsilon-caroten-3'-ol; ChEBI 10223; reaction: O2 + alpha-Carotene + reduced [NADPH--hemoprotein reductase] <=> H2O + H+ + alpha-cryptoxanthin + oxidized [NADPH--hemoprotein reductase] (rxn49954)
alpha-L-colitosyl-(1->2)-beta-D-galactosyl-(1->3)-N-acetyl-D-glucosamine (cpd37308): formula C20H35NO14, charge 0; SMILES CC(=O)N[C@H]1C(O)O[C@H](CO)[C@@H](O)[C@@H]1O[C@@H]1O[C@H](CO)[C@H](O)[C@H](O)[C@H]1O[C@@H]1O[C@@H](C)[C@@H](O)C[C@@H]1O; InChIKey JSTYGXQNHFJXJZ-YUNPFAOVSA-N; synonyms 3,6-dideoxy-alpha-L-xylo-hexopyranosyl-(1->2)-beta-D-galactopyranosyl-(1->3)-2-acetamido-2-deoxy-D-glucopyranose; ChEBI 111509; reaction: Lacto-N-biose + GDP-L-colitose <=> GDP + H+ + alpha-L-colitosyl-(1->2)-beta-D-galactosyl-(1->3)-N-acetyl-D-glucosamine (rxn52805)
1,2-didecanoylglycerol (cpd37309): formula C23H44O5, charge 0; SMILES CCCCCCCCCC(=O)OCC(CO)OC(=O)CCCCCCCCC; InChIKey GNSDEDOVXZDMKM-UHFFFAOYSA-N; synonyms 1,2-dicaprin; 3-hydroxypropane-1,2-diyl didecanoate; ChEBI 11152; reaction: H2O + 1,2-didecanoylglycerol <=> H+ + Decanoate + decanoylglycerol (rxn52654)
4-oxohex-2-enedioate (cpd37311): formula C6H4O5, charge -2; SMILES O=C([O-])C=CC(=O)CC(=O)[O-]; InChIKey SOXXPQLIZIPMIZ-UHFFFAOYSA-L; ChEBI 12040; reaction: H2O + 2-(5-oxo-2,5-dihydrofuran-2-ylidene)acetate <=> H+ + 4-oxohex-2-enedioate (rxn48753)
N-acetyloctopamine (cpd37312): formula C10H13NO3, charge 0; SMILES CC(=O)NCC(O)c1ccc(O)cc1; InChIKey KAWMSLLRABYLGN-UHFFFAOYSA-N; synonyms N-[2-hydroxy-2-(4-hydroxyphenyl)ethyl]acetamide; N-acetylnorsynephrine; ChEBI 125358; reaction: Acetyl-CoA + Octopamine <=> CoA + H+ + N-acetyloctopamine (rxn56030)
N-acetyl-dopamine (cpd37314): formula C10H13NO3, charge 0; SMILES CC(=O)NCCc1ccc(O)c(O)c1; InChIKey OFSAJYZMIPNPHE-UHFFFAOYSA-N; synonyms N-[2-(3,4-dihydroxyphenyl)ethyl]acetamide; NSC 314644; ChEBI 125678; reaction: Acetyl-CoA + Dopamine <=> CoA + H+ + N-acetyl-dopamine (rxn53140)
dihydroouabain (cpd37315): formula C29H46O12, charge 0; SMILES CC1OC(OC2CC(O)C3(CO)C4C(O)CC5(C)C(C6COC(=O)C6)CCC5(O)C4CCC3(O)C2)C(O)C(O)C1O; InChIKey ZTFGOPUOTATSAL-UHFFFAOYSA-N; synonyms (1beta,3beta,5beta,11alpha,20xi)-3-[(6-deoxy-alpha-L-mannopyranosyl)oxy]-1,5,11,14,19-pentahydroxycardanolide; (20xi)-3beta-[(6-deoxy-alpha-L-mannopyranosyl)oxy]-1beta,5,11alpha,14,19-pentahydroxy-5beta-cardanolide; 3beta-[(6-deoxy-alpha-L-mannopyranosyl)oxy]-1beta,5,11alpha,14,19-pentahydroxy-5beta,20xi-cardanolide; dihydro-g-strophanthin; ChEBI 131146; reaction: 3 H+ + ouabain + 2 Fe(II)-[cytochrome c] <=> dihydroouabain + 2 Fe(III)-[cytochrome c] (rxn55278)
O-(beta-L-arabinofuranosyl)-trans-4-hydroxy-L-proline residue (cpd37317): formula C10H15NO6R2, charge 0; SMILES *C(=O)[C@@H]1C[C@@H](O[C@H]2O[C@@H](CO)[C@H](O)[C@H]2O)CN1*; ChEBI 131610
(S)-demethyl-4-deoxygadusol (cpd37318): formula C7H9O5, charge -1; SMILES O=C1C[C@@](O)(CO)CC([O-])=C1O; InChIKey OWHGXOODGNBQRG-SSDOTTSWSA-M; synonyms (5S)-2,5-dihydroxy-5-(hydroxymethyl)-3-oxocyclohex-1-en-1-olate; ChEBI 131711; reaction: (S)-demethyl-4-deoxygadusol <=> (R)-demethyl-4-deoxygadusol (rxn52915)
2-tetradecanoyl-sn-glycero-3-phosphocholine (cpd37319): formula C22H46NO7P, charge 0; SMILES CCCCCCCCCCCCCC(=O)O[C@H](CO)COP(=O)([O-])OCC[N+](C)(C)C; InChIKey IGZPHNNYPPAPLA-OAQYLSRUSA-N; synonyms (2R)-3-hydroxy-2-(tetradecanoyloxy)propyl 2-(trimethylazaniumyl)ethyl phosphate; 2-myristoyl-sn-glycero-3-phosphocholine; PC(0:0/14:0); ChEBI 131738; reaction: H2O + dimyristoylphosphatidylcholine => H+ + Myristic acid + 2-tetradecanoyl-sn-glycero-3-phosphocholine (rxn53695)
(2E,5E)-tetradecadienoyl-CoA (cpd37323): formula C35H54N7O17P3S, charge -4; SMILES CCCCCCCC/C=C/C/C=C/C(=O)SCCNC(=O)CCNC(=O)[C@H](O)C(C)(C)COP(=O)([O-])OP(=O)([O-])OC[C@H]1O[C@@H](n2cnc3c(N)ncnc32)[C@H](O)[C@@H]1OP(=O)([O-])[O-]; InChIKey JVEFYXPCQBMMAA-DPXGSKNSSA-J; synonyms (2E,5E)-tetradeca-2,5-dienoyl-CoA(4-); (2E,5E)-tetradeca-2,5-dienoyl-coenzyme A(4-); (2E,5E)-tetradecadienoyl-coenzyme A(4-); trans,trans-2,5-tetradecadienoyl-CoA(4-); trans,trans-tetradeca-2,5-dienoyl-CoA(4-); trans,trans-tetradeca-2,5-dienoyl-coenzyme A(4-); ChEBI 131944; reaction: H+ + (5E)-tetradecenoyl-CoA + oxidized [electron-transfer flavoprotein] <=> Reduced electron-transferring flavoprotein + (2E,5E)-tetradecadienoyl-CoA (rxn52841)
(5E)-tetradecenoyl-(R)-carnitine (cpd37324): formula C21H39NO4, charge 0; SMILES CCCCCCCC/C=C/CCCC(=O)O[C@H](CC(=O)[O-])C[N+](C)(C)C; InChIKey NNCBVXBBLABOCB-JXOMPUQVSA-N; synonyms (3R)-3-{[(5E)-tetradec-5-enoyl]oxy}-4-(trimethylazaniumyl)butanoate; (5E)-tetradec-5-enoyl-L-carnitine; (5E)-tetradecenoylcarnitine; ChEBI 131957; reaction: Carnitine + (5E)-tetradecenoyl-CoA <=> CoA + (5E)-tetradecenoyl-(R)-carnitine (rxn52842)
(3E)-octenoyl-CoA (cpd37326): formula C29H44N7O17P3S, charge -4; SMILES CCCC/C=C/CC(=O)SCCNC(=O)CCNC(=O)[C@H](O)C(C)(C)COP(=O)([O-])OP(=O)([O-])OC[C@H]1O[C@@H](n2cnc3c(N)ncnc32)[C@H](O)[C@@H]1OP(=O)([O-])[O-]; InChIKey CSCVMTFVEARIET-WQIYAIRVSA-J; synonyms (3E)-octenoyl-coenzyme A(4-); trans-3-octenoyl-CoA(4-); trans-oct-3-enoyl-CoA(4-); trans-oct-3-enoyl-coenzyme A(4-); ChEBI 131962; reaction: (3E)-octenoyl-CoA <=> (2E)-Octenoyl-CoA (rxn52846)
a ribonucleoside 3'-phosphate (cpd37330): formula C5H8O7PR, charge -2; SMILES *[C@@H]1O[C@H](CO)[C@@H](OP(=O)([O-])[O-])[C@H]1O; ChEBI 13197; reaction: H2O + a ribonucleoside 3'-phosphate <=> Phosphate + Nucleoside (rxn48601)
(2E,5Z)-octadienoyl-CoA (cpd37335): formula C29H42N7O17P3S, charge -4; SMILES CC/C=C\C/C=C/C(=O)SCCNC(=O)CCNC(=O)[C@H](O)C(C)(C)COP(=O)([O-])OP(=O)([O-])OC[C@H]1O[C@@H](n2cnc3c(N)ncnc32)[C@H](O)[C@@H]1OP(=O)([O-])[O-]; InChIKey UAKGSVLISZWLCH-SCNZGMGCSA-J; synonyms (2E,5Z)-octadienoyl-coenzyme A(4-); trans-2-cis-5-octadienoyl-CoA(4-); ChEBI 131990; reaction: (3E,5Z)-octadienoyl-CoA <=> (2E,5Z)-octadienoyl-CoA (rxn52860)
S-butanoyl-4'-phosphopantetheine (cpd37336): formula C15H27N2O8PS, charge -2; SMILES CCCC(=O)SCCNC(=O)CCNC(=O)[C@H](O)C(C)(C)COP(=O)([O-])[O-]; InChIKey PZIQDUSGQUZEBS-ZDUSSCGKSA-L; synonyms N-[2-(butanoylsulfanyl)ethyl]-N(3)-[(2R)-2-hydroxy-3,3-dimethyl-4-(phosphonatooxy)butanoyl]-beta-alaninamide; S-butanoyl-4'-phosphopantetheine(2-); butanoyl-4'-phosphopantetheine(2-); butyryl-4'-phosphopantetheine(2-); ChEBI 132011; reaction: H2O + Butyryl-CoA => Adenosine 3-5-bisphosphate + 2 H+ + S-butanoyl-4'-phosphopantetheine (rxn52864)